Pathway: UDP-N-acetyl-alpha-D-glucosamine biosynthesis
Organism: Mycobacterium sp. (strain MCS)

Class: Nucleotide-sugar biosynthesis

Sub-pathway: N-acetyl-alpha-D-glucosamine 1-phosphate from alpha-D-glucosamine 6-phosphate (route II)
Step 2 of 2: Bifunctional protein GlmU, gene glmU (Mmcs_4248), UniProt Q1B431, EC 2.7.7.23, 2.3.1.157
  alpha-D-glucosamine 1-phosphate + acetyl-CoA = N-acetyl-alpha-D-glucosamine 1-phosphate + CoA + H(+) [RHEA:13725]
  N-acetyl-alpha-D-glucosamine 1-phosphate + UTP + H(+) = UDP-N-acetyl-alpha-D-glucosamine + diphosphate [RHEA:13509]
  Cofactors: Mg(2+)
  Location: Cytoplasm
  Evidence for the pathway: by sequence model

Sub-pathway: UDP-N-acetyl-alpha-D-glucosamine from N-acetyl-alpha-D-glucosamine 1-phosphate
Step 1 of 1: Bifunctional protein GlmU, gene glmU (Mmcs_4248), UniProt Q1B431, EC 2.7.7.23, 2.3.1.157
  alpha-D-glucosamine 1-phosphate + acetyl-CoA = N-acetyl-alpha-D-glucosamine 1-phosphate + CoA + H(+) [RHEA:13725]
  N-acetyl-alpha-D-glucosamine 1-phosphate + UTP + H(+) = UDP-N-acetyl-alpha-D-glucosamine + diphosphate [RHEA:13509]
  Cofactors: Mg(2+)
  Location: Cytoplasm
  Function: Catalyzes the last two sequential reactions in the de novo biosynthetic pathway for UDP-N-acetylglucosamine (UDP-GlcNAc). The C-terminal domain catalyzes the transfer of acetyl group from acetyl coenzyme A to glucosamine-1-phosphate (GlcN-1-P) to produce N-acetylglucosamine-1-phosphate (GlcNAc-1-P), which is converted into UDP-GlcNAc by the transfer of uridine 5-monophosphate (from uridine 5-triphosphate), a reaction catalyzed by the N-terminal domain.
  Evidence for the pathway: by sequence model
